(3R)-3-hydroxy-behenoyl-CoA (cpd24267) in ModelSEED biochemistry

formula C43H74N7O18P3S, charge -4, mass 1105.0; SMILES CCCCCCCCCCCCCCCCCCC[C@@H](O)CC(=O)SCCNC(=O)CCNC(=O)[C@H](O)C(C)(C)COP(=O)([O-])OP(=O)([O-])OC[C@H]1O[C@@H](n2cnc3c(N)ncnc32)[C@H](O)[C@@H]1OP(=O)([O-])[O-]; InChIKey VNJQSRVXTRJVAZ-ZUIQSSPPSA-J

Synonyms: (3R)-3-hydroxybehenoyl-CoA; (3R)-3-hydroxydocosanoyl-CoA; (3R)-3-hydroxy-docosanoyl-CoA; (3R)-hydroxydocosanoyl-CoA; (R)-3-OH-C22:0-CoA(4-); (R)-3-hydroxybehenoyl-CoA(4-); (R)-3-hydroxybehenoyl-coenzyme A(4-); (R)-3-hydroxydocosanoyl-CoA(4-)

MetaCyc CPD-14276; ChEBI 76375

Consumed in:
- (3R)-3-hydroxy-behenoyl-CoA <=> H2O + (2E)-docosenoyl-CoA (rxn22098, EC 4.2.1.-, 4.2.1.119)
- NADP + (3R)-3-hydroxy-behenoyl-CoA <=> NADPH + H+ + 3-oxo-behenoyl-CoA (rxn23531, EC 1.1.1.-)